Dihydroorotase (gene PYRC, UniProt B9EB67, HMDBP12489); also called DHOase

Organism: Macrococcoides caseolyticum JCSC5402
EC: 3.5.2.3
Specific function: Catalyzes the reversible cyclization of carbamoyl aspartate to dihydroorotate.
Domains: Amidohydro_1 (PF01979)

Associated metabolites
Carbamoyl

Pathways
Biosynthesis of cofactors (map01240); Pyrimidine metabolism (map00240); UMP biosynthesis via de novo pathway

Gene Ontology
Biological process: 'de novo' UMP biosynthetic process
Molecular function: zinc ion binding; dihydroorotase activity

References
PMID 19074389